Organism: Homo sapiens
Category: Metabolic

Compounds and other labels in the diagram:
Amino acids; Protein

Pathway: Abetimus Drug Metabolism (SMP0128079)